Organism: Homo sapiens

Regulation collected from pathway and interaction resources:
1. [this gene product] ([this gene product]) acts on [this gene product] [CellChatDB; PMID 32694982, 35253643]

Intercellular roles and location: adhesion, cell adhesion, cell surface, cell surface ligand, extracellular, intracellular, plasma membrane, plasma membrane transmembrane, receptor, transmembrane

Target: PCDHA13
Identifier: Q9Y5I0
Protein name: Protocadherin alpha-13